Organism: Bacillus subtilis 168
Source: SubtiWiki

Activated targets (2):
Operon citM-yflN
  - citM (BSU_07610), Mg2+-citrate transporter
  - yflN (BSU_07620), unknown

Regulon: citT regulon
two-component response regulator
Regulator gene: two-component response regulator
Function: regulation of citrate uptake
Locus: BSU_07590
